Data on one enzyme class from the literature (BRENDA) (part 4 of 4)
Cofactors in Methanothermus fervidus: NADP+ [Charron 1999]
Subunits in Methanothermus fervidus: tetramer [Charron 1999]
Thermal stability in Methanothermus fervidus: hyperthermophilic [Charron 1999]
Crystal structure in Methanothermus fervidus: hanging-drop vapour-diffusion method, from 2-methyl-2,4-pentanediol and magnesium acetate solution [Charron 1999]
Natural substrates and products in Sulfurisphaera tokodaii 7: D-glyceraldehyde 3-phosphate + NADP+ + H2O => 3-phospho-D-glycerate + NADPH + 2 H+ [Ito 2012]
Substrates and products in Sulfurisphaera tokodaii 7: D-glyceraldehyde 3-phosphate + NADP+ + H2O -> 3-phospho-D-glycerate + NADPH + 2 H+ [Ito 2014]; D-glyceraldehyde 3-phosphate + NAD+ + H2O => 3-phospho-D-glycerate + NADH + 2 H+ (the enzyme prefers NADP+ to NAD+. NAD+ is a poor cosubstrate. The NAD+-dependent reaction of St-GAPN shows no saturation up to 20 mM) [Ito 2012]; D-glyceraldehyde 3-phosphate + NADP+ + H2O => 3-phospho-D-glycerate + NADPH + 2 H+ (the enzyme prefers NADP+ to NAD+. NAD+ is a poor cosubstrate. The NAD+-dependent reaction of St-GAPN shows no saturation up to 20 mM. K-type allosterism in which the positive cooperativity is abolished with concomitant activation by D-glucose 1-phosphate) [Ito 2012]
Substrates and products in Arum italicum: D-glyceraldehyde-3-phosphate + NADP+ -> D-3-phosphoglycerate + NADPH [Pupillo 1979]
Cofactors in Arum italicum: NADP+ [Pupillo 1979]
Substrates and products in Ficaria verna: D-glyceraldehyde-3-phosphate + NADP+ -> D-3-phosphoglycerate + NADPH [Pupillo 1979]
Cofactors in Ficaria verna: NADP+ [Pupillo 1979]
Natural substrates and products in Ricinus communis: D-glyceraldehyde-3-phosphate + NADP+ => D-3-phosphoglycerate + NADPH [Kelly 1973]
Cofactors in Ricinus communis: NADP+ [Kelly 1973]
Natural substrates and products in Clostridium acetobutylicum 1.7 / Clostridium saccharobutylicum DSM 13864: D-glyceraldehyde 3-phosphate + NADP+ + H2O -> 3-phospho-D-glycerate + NADPH + 2 H+ [Dong 2020]
Substrates and products in Clostridium beijerinckii DSM 1739: recombinant CbgapC shows no catalytic activity [Dong 2020]

Enzyme: EC 1.2.1.9: glyceraldehyde-3-phosphate dehydrogenase (NADP+).
Protein in Methanothermus fervidus: hyperthermophilic archaeon [Charron 1999]
Protein in Sulfurisphaera tokodaii 7: gapN (Q96XP0) [Ito 2014, Ito 2012]
Protein in Arum italicum: studied in [Pupillo 1979]
Names used in Arum italicum: glyceraldehyde 3-phosphate:NADP+ reductase, non-phosphorylating [Pupillo 1979]
Protein in Ficaria verna: lesser celandine [Pupillo 1979]
Names used in Ficaria verna: glyceraldehyde 3-phosphate:NADP+ reductase, non-phosphorylating [Pupillo 1979]
Protein in Ricinus communis: castor bean [Kelly 1973]
Protein in no activity in Penicillium chrysogenum: studied in [Harris 2006]
Names used in no activity in Penicillium chrysogenum: glyceraldehyde-3-phosphate dehydrogenase (NADP+) [Harris 2006]
Protein in Clostridium acetobutylicum 1.7 / Clostridium saccharobutylicum DSM 13864: studied in [Dong 2020]
Protein in Clostridium beijerinckii DSM 1739: studied in [Dong 2020]

References:
[Pupillo 1979] Pupillo, P.; Faggiani, R. Subunit structure of three glyceraldehyde 3-phosphate dehydrogenases of some flowering plants (1979), Arch. Biochem. Biophys., 194, 581-592.
[Kelly 1973] Kelly, G.J.; Gibbs, M. Nonreversible D-glyceraldehyde 3-phosphate dehydrogenase of plant tissue (1973), Plant Physiol., 52, 111-118.
[Charron 1999] Charron, C.; Talfournier, F.; Isupov, M.N.; Branlant, G.; Littlechild, J.A.; Vitoux, B.; Aubry, A. Crystallization and preliminary X-ray diffraction studies of D-glyceraldehyde-3-phosphate dehydrogenase from the hyperthermophilic archaeon Methanothermus fervidus (1999), Acta Crystallogr. Sect. D, 55, 1253-1255.
[Harris 2006] Harris, D.M.; Diderich, J.A.; van der Krogt, Z.A.; Luttik, M.A.; Raamsdonk, L.M.; Bovenberg, R.A.; van Gulik, W.M.; van Dijken, J.P.; Pronk, J.T. Enzymic analysis of NADPH metabolism in beta-lactam-producing Penicillium chrysogenum: presence of a mitochondrial NADPH dehydrogenase (2006), Metab. Eng., 8, 91-101.
[Ito 2014] Ito, F.; Miyake, M.; Fushinobu, S.; Nakamura, S.; Shimizu, K.; Wakagi, T. Engineering the allosteric properties of archaeal non-phosphorylating glyceraldehyde-3-phosphate dehydrogenases (2014), Biochim. Biophys. Acta, 1844, 759-766.
[Ito 2012] Ito, F.; Chishiki, H.; Fushinobu, S.; Wakagi, T. Comparative analysis of two glyceraldehyde-3-phosphate dehydrogenases from a thermoacidophilic archaeon, Sulfolobus tokodaii (2012), FEBS Lett., 586, 3097-3103.
[Dong 2020] Dong, J.; Kan, B.; Liu, H.; Zhan, M.; Wang, S.; Xu, G.; Han, R.; Ni, Y. CRISPR-Cpf1-assisted engineering of Corynebacterium glutamicum SNK118 for enhanced L-ornithine production by NADP-dependent glyceraldehyde-3-phosphate dehydrogenase and NADH-dependent glutamate dehydrogenase (2020), Appl. Biochem. Biotechnol., 191, 955-967 .